EC 2.7.7.45: guanosine-triphosphate guanylyltransferase (BRENDA)
Reaction: 2 GTP = diphosphate + P1,P4-bis(5'-guanosyl) tetraphosphate
Class: Transferases > Transferring phosphorus-containing groups > Nucleotidyltransferases
Synonyms: diguanosine tetraphosphate synthetase, Gp4G synthetase, GTP-GTP guanylyltransferase, guanosine triphosphate-guanose triphosphate guanylyltransferase, guanylyltransferase, guanosine triphosphate, More, synthetase, diguanosine tetraphosphate

Protein in Artemia salina: brine shrimp [Warner 1974a, Warner 1974b]
Reaction and mechanism in Artemia salina: 2 GTP = diphosphate + P1,P4-bis(5'-guanosyl) tetraphosphate (mechanism) [Warner 1974b]
Natural substrates and products in Artemia salina: GTP + GTP <=> diphosphate + P1,P4-bis(5'-guanosyl)tetraphosphate (enzyme catalyzes synthesis of P1,P4-bis(5'-guanosyl)tetraphosphate during oogenesis in Artemia) [Warner 1974a]; GTP + GTP <=> diphosphate + P1,P4-bis(5'-guanosyl)tetraphosphate [Warner 1974b]
Substrates and products in Artemia salina: GDP + GDP <=> P1,P3-bis(5'-guanosyl)triphosphate + diphosphate (rate of the reaction is low compared with synthesis of P1,P4-bis(5'-guanosyl)tetraphosphate and dependent on other small molecular weight components of yolk platelets; product: i.e. GP3G) [Warner 1974a]; GTP + GTP <=> P1,P4-bis(5'-guanosyl)tetraphosphate + diphosphate (product: i.e. GP4G) [Warner 1974a, Warner 1974b]; GDP + P1,P4-bis(5'-guanosyl)tetraphosphate <=> P1,P3-bis(5'-guanosyl)triphosphate [Warner 1974b]; either 2 enzymes are present in guanosine-triphosphate guanylyltransferase preparations or 2 catalytic sites exist on one protein, one for the synthesis of P1,P3-bis(5'-guanosyl)triphosphate and one for the synthesis of P1,P4-bis(5'-guanosyl)tetraphosphate [Warner 1974b]
Metals and ions in Artemia salina: Cu2+ (28% of the activity with Mg2+ in P1,P4-bis(5'-guanosyl)tetraphosphate synthesis) [Warner 1974a]; Mg2+ (20 mM required with GDP as substrate) [Warner 1974a]; Mg2+ (10-15 mM required for maximal activity with GTP as substrate) [Warner 1974a]; Mn2+ (86% of the activity with Mg2+ in P1,P4-bis(5'-guanosyl)tetraphosphate synthesis) [Warner 1974a]; Mg2+ (required for the forward reaction) [Warner 1974b]
Activators (+) in Artemia salina: DTT (required) [Warner 1974a]; DTT [Warner 1974b]
Inhibitors (-) in Artemia salina: diphosphate [Warner 1974a]; no inhibition by phosphate [Warner 1974a]
KM in Artemia salina: 0.84 mM for diphosphate (pH 5.9, 40°C) [Warner 1974b]; 1.06 mM for Gp4G (pH 5.9, 40°C) [Warner 1974b]; 2.2 mM for GTP (pH 5.9, 40°C) [Warner 1974b]
Specific activity in Artemia salina: 0.003-0.0066 µmol/min/mg (partially purified enzyme) [Warner 1974a]
Localisation in Artemia salina: mitochondrion (small amount of activity) [Warner 1974b]
Source tissue in Artemia salina: embryo (encysted, yolk platelets of) [Warner 1974a, Warner 1974b]; platelet (of yolk) [Warner 1974a, Warner 1974b]
Molecular weight in Artemia salina: 490000 Da (gel filtration) [Warner 1974a]
pH optimum in Artemia salina: 5.9-6 [Warner 1974a, Warner 1974b]
pH range in Artemia salina: 4.5-8 (no activity below and above) [Warner 1974a]
Temperature optimum in Artemia salina: 37 °C (P1,P3-bis(5'-guanosyl)triphosphate synthesis, partially purified enzyme, Sephadex G-25 fraction) [Warner 1974a]; 40-42 °C (P1,P4-bis(5'-guanosyl)tetraphosphate synthesis) [Warner 1974a]
Stability in Artemia salina: albumin, 10 mg/ml, glycerol, 30% or P1,P4-bis(5'-guanosyl)tetraphosphate, 0.6 mM, prevents loss of activity at 0°C, Gp4G most effective [Warner 1974a]
Storage in Artemia salina: 0°C or -15°C, 50% loss of activity after 1 week in buffered 500 mM NaCl [Warner 1974a]
Purification in Artemia salina: partial [Warner 1974a]

Protein in Artemia sp.: studied in [Liu 1994a, Liu 1994b]
Reaction and mechanism in Artemia sp.: 2 GTP = diphosphate + P1,P4-bis(5'-guanosyl) tetraphosphate (ping-pong kinetics with a covalent enzyme-guanylate intermediate containing a phosphoramidate linkage, probably phospholysine) [Liu 1994a]
Natural substrates and products in Artemia sp.: GTP + GTP <=> diphosphate + P1,P4-bis(5'-guanosyl)tetraphosphate (the structure and mechanism of this enzyme suggest an evolutionary relationship to mRNA capping enzymes) [Liu 1994a]; GTP + GTP <=> diphosphate + P1,P4-bis(5'-guanosyl)tetraphosphate [Liu 1994b]
Substrates and products in Artemia sp.: 5'-guanylylimidodiphosphate + diphosphate -> GppNHppG + diphosphate [Liu 1994a]; dGTP + dGTP <=> P1,P4-bis(5'-(2'-deoxyguanosyl) tetraphosphate + diphosphate [Liu 1994a]; GTP + GTP <=> P1,P4-bis(5'-guanosyl)tetraphosphate + diphosphate (product: i.e. GP4G) [Liu 1994a, Liu 1994b]; GTP + GTP <=> P1,P4-bis(5'-guanosyl)tetraphosphate + diphosphate (product: certain phosphate analogs can substitute for diphosphate in the reverse reaction) [Liu 1994a]; GTP + guanosine 5'-tetraphosphate <=> diguanosine 5',5'''-P1,P5-pentaphosphate + diphosphate (product: i.e. GP5G) [Liu 1994a]; GTP + ITP <=> GppppI + diphosphate [Liu 1994a, Liu 1994b]; GTP + XTP <=> GppppX + diphosphate [Liu 1994a, Liu 1994b]; P1,P4-bis(5'-guanosyl)tetraphosphate + carbonyldiphosphonate <=> GTP + ? (29% of GTP-forming activity with diphosphate as second substrate) [Liu 1994a]; P1,P4-bis(5'-guanosyl)tetraphosphate + cyclotriphosphate <=> GTP + ? (200% of GTP-forming activity with diphosphate as second substrate) [Liu 1994a]; P1,P4-bis(5'-guanosyl)tetraphosphate + methylenediphosphonate <=> GTP + ? (25% of GTP-forming activity with diphosphate as second substrate) [Liu 1994a]; P1,P4-bis(5'-guanosyl)tetraphosphate + tripolyphosphate <=> GTP + ? (75% of GTP-forming activity with diphosphate as second substrate) [Liu 1994a]; dGTP + dGTP <=> P1,P4-bis(5'-(2'-deoxyguanosyl) tetraphosphate + diphosphate (96% of the activity with GTP as second substrate) [Liu 1994b]; GTP + P1,P4-bis(5'-guanosyl)tetraphosphate <=> ? [Liu 1994b]
Inhibitors (-) in Artemia sp.: ITP (partially uncompetitive inhibition of P1,P3-bis(5'-guanosyl)triphosphate synthesis) [Liu 1994a]; XTP (uncompetitive inhibition of P1,P4-bis(5'-guanosyl)tetraphosphate synthesis) [Liu 1994a]
KM in Artemia sp.: 6.7 mM for GTP (pH 5.9, 43°C) [Liu 1994a]; 6.7 mM for GTP [Liu 1994b]
kcat in Artemia sp.: 1.2 s-1 for GTP [Liu 1994a, Liu 1994b]; 1.6 s-1 for GTP [Liu 1994a]
Specific activity in Artemia sp.: 0.113 µmol/min/mg (purified enzyme) [Liu 1994a]
Source tissue in Artemia sp.: cyst [Liu 1994a]
Subunits in Artemia sp.: tetramer (2 * 142000, alpha + 2 * 80000, beta, SDS-PAGE) [Liu 1994a, Liu 1994b]
Molecular weight in Artemia sp.: 80000 Da (2 * 142000, alpha + 2 * 80000, beta, SDS-PAGE) [Liu 1994a, Liu 1994b]; 142000 Da (2 * 142000, alpha + 2 * 80000, beta, SDS-PAGE) [Liu 1994a, Liu 1994b]; 480000 Da (gel filtration) [Liu 1994a, Liu 1994b]
pH optimum in Artemia sp.: 5.9 (assay at) [Liu 1994a]
Temperature optimum in Artemia sp.: 43 °C (assay at) [Liu 1994a]
Purification in Artemia sp.: 1687fold to homogeneity [Liu 1994a]

Protein in Artemia franciscana: studied in [Cartwright 1999, Cartwright 2002]
Reaction and mechanism in Artemia franciscana: 2 GTP = diphosphate + P1,P4-bis(5'-guanosyl) tetraphosphate (mechanism) [Cartwright 1999]; 2 GTP = diphosphate + P1,P4-bis(5'-guanosyl) tetraphosphate (the alpha-phosphorus group of the GMP of the covalent reaction intermediate is linked via the Nepsilon2 ring nitrogen of a histidine residue of the enzyme) [Cartwright 1999, Cartwright 2002]
Natural substrates and products in Artemia franciscana: GTP + GTP <=> diphosphate + P1,P4-bis(5'-guanosyl)tetraphosphate [Cartwright 1999, Cartwright 2002]
Substrates and products in Artemia franciscana: GTP + GTP <=> P1,P4-bis(5'-guanosyl)tetraphosphate + diphosphate (the alpha-phosphorus group of the GMP of the covalent reaction intermediate is linked to the Nepsilon2 ring nitrogen of a histidine residue of the enzyme; product: i.e. GP4G) [Cartwright 1999, Cartwright 2002]; GTP + ITP <=> GppppI + diphosphate [Cartwright 1999, Cartwright 2002]; GTP + XTP <=> GppppX + diphosphate [Cartwright 1999, Cartwright 2002]
Source tissue in Artemia franciscana: cyst [Cartwright 1999, Cartwright 2002]; platelet (of yolk) [Cartwright 1999]
Subunits in Artemia franciscana: x * 110000, SDS-PAGE [Cartwright 1999, Cartwright 2002]
Molecular weight in Artemia franciscana: 110000 Da (x * 110000, SDS-PAGE) [Cartwright 1999, Cartwright 2002]
Temperature optimum in Artemia franciscana: 20 °C (assay at) [Cartwright 1999, Cartwright 2002]; 20 °C (room temperature) [Cartwright 1999]
pH stability in Artemia franciscana: stable at alkaline pH conditions at 85% for 5 min [Cartwright 1999, Cartwright 2002]; unstable at acidic pH conditions [Cartwright 1999, Cartwright 2002]; stability of the enzyme-guanylate reaction intermediate complex at different temperatures and pH values [Cartwright 1999, Cartwright 2002]
Thermal stability in Artemia franciscana: 37 °C (20 min, 4 M sodium acetate, pH 7.5, 96% of maximal activity) [Cartwright 1999, Cartwright 2002]; 37 °C (20 min, 3.68 M hydroxylamine, pH 4.75, 0.7% of maximal activity) [Cartwright 1999, Cartwright 2002]; 37 °C (20 min, 0.2 M hydroxylamine, pH 7.5, 2.5% of maximal activity) [Cartwright 1999, Cartwright 2002]; 85 °C (5 min: stable at alkaline conditions of 0.15 M NaOH, 79.1% of maximal activity at pH 7.5, 1% of maximal activity at acidic conditions of 0.15 M HCl) [Cartwright 1999, Cartwright 2002]
Names used in Artemia franciscana: enzyme may belong to the GAFH superfamily [Cartwright 1999]

Protein in Daphnia magna: studied in [Cartwright 2002]
Natural substrates and products in Daphnia magna: GTP + GTP <=> diphosphate + P1,P4-bis(5'-guanosyl)tetraphosphate [Cartwright 2002]
Substrates and products in Daphnia magna: GTP + GTP <=> P1,P4-bis(5'-guanosyl)tetraphosphate + diphosphate (product: i.e. GP4G) [Cartwright 2002]

References:
[Warner 1974a] Warner, A.H.; Beers, P.C.; Huang, F.L. Biosynthesis of the diguanosine nucleotides. I. Purification and properties of an enzyme from yolk platelets of brine shrimp embryos (1974), Can. J. Biochem., 52, 231-240.
[Warner 1974b] Warner, A.H.; Huang, F.L. Biosynthesis of the diguanosine nucleotides. II. Mechanism of action of GTP:GTP guanylyltransferase on nucleotide metabolism in brine shrimp embryos (1974), Can. J. Biochem., 52, 241-251.
[Liu 1994a] Liu, J.J.; McLennan, A.G. Purification and properties of GTP:GTP guanylyltransferase from encysted embryos of the brine shrimp Artemia (1994), J. Biol. Chem., 269, 11787-11794.
[Liu 1994b] Liu, J.J.; McLennan, A.G. Purification and properties of GTP:GTP guanylyltransferase from embryos of the brine shrimp Artemia (1994), Biochem. Soc. Trans., 22, 219S.
[Cartwright 1999] Cartwright, J.L.; McLennan, A.G. Formation of a covalent Nepsilon2-guanylylhistidyl reaction intermediate by the GTP:GTP guanylyltransferase from the brine shrimp Artemia (1999), Arch. Biochem. Biophys., 361, 101-105.
[Cartwright 2002] Cartwright, J.L.; McLennan, A.G. GTP:GTP guanylyl transferase: trapping procedures for detecting and characterizing chemical nature of enzyme-nucleotide phosphoramidate reaction intermediate (2002), Methods Enzymol., 354, 251-260.